Signaling with low concentrations of Hh ( Hedgehog signaling pathway )

Organism: Drosophila melanogaster
Source: INOH (Pathway Commons 12) MI0026184; GO: smoothened signaling pathway (GO:0007224)

Evidence (PubMed): 16596340, 15803137, 15205520

Contains the pathways:
- Activation of Smo ( Hedgehog signaling pathway ) (followed by: )
- Inactivation of Ptc by Hh ( Hedgehog signaling pathway )

Steps, following the curated links (steps without a link are placed after those that make their inputs):

Reaction 1: Dissociation
Reaction: Cos2:Fu:Ci:PKA:GSK3:CKI {form 3} → CKI-alpha (CkIalpha) + PKA catalytic subunit (Pka-C1) + Cos2:Fu:Ci {form 1} + CKI-epsilon (dco) + GSK3 (sgg)
Location: cytoplasm
Where:
  Cos2:Fu:Ci:PKA:GSK3:CKI {form 3} = complex of CKI-epsilon (dco), Cos2, CKI-alpha (CkIalpha), Ci, Fu, PKA catalytic subunit (Pka-C1), GSK3 (sgg)
  Cos2:Fu:Ci {form 1} = complex of Fu, Ci, Cos2
Evidence (PubMed): 16596340, 15803137, 15691767
Follows, from another pathway: Signaling without Hh ( Hedgehog signaling pathway ); Ci processing signaling ( Hedgehog signaling pathway )
Followed by: step 2

Reaction 2: Binding
Reaction: Smo {phosphorylated at 746, phosphorylated at 743, phosphorylated at 693, phosphorylated at 690, phosphorylated at 673, phosphorylated at 670, phosphorylated at 740, phosphorylated at 687, phosphorylated at 667} [plasma membrane (integral to plasma membrane)] + Cos2:Fu:Ci {form 1} [cytoplasm] → Smo:Cos2:Fu:Ci {form 2} [plasma membrane]
Where:
  Smo:Cos2:Fu:Ci {form 2} = complex of Smo {phosphorylated at 743, phosphorylated at 693, phosphorylated at 690, phosphorylated at 673, phosphorylated at 670, phosphorylated at 740, phosphorylated at 687, phosphorylated at 667, phosphorylated at 746}, Cos2:Fu:Ci {form 1}
Evidence (PubMed): 14597665, 15205520, 16596340, 14636583, 14523402, 14614827
Followed by: step 3

Reaction 3: Autophosphorylation
Reaction: Fu → Fu {phosphorylated}
Location: plasma membrane (extrinsic to internal side of plasma membrane)
Evidence (PubMed): 16596340, 18379584
Followed by: step 4

Reaction 4: Phosphorylation reaction
Reaction: Cos2 → Cos2 {phosphorylated at 572}
Location: plasma membrane (extrinsic to internal side of plasma membrane)
Catalysed by: Fu {phosphorylated}
Evidence (PubMed): 16596340, 17881487, 18379584
Followed by: step 5

Reaction 5: Dissociation
Reaction: Smo:Cos2:Fu:Ci {form 1} [plasma membrane] → Ci [cytosol] + Smo:Cos2:Fu {form 2} [plasma membrane]
Where:
  Smo:Cos2:Fu:Ci {form 1} = complex of Cos2:Fu:Ci {form 3}, Smo {phosphorylated at 746, phosphorylated at 743, phosphorylated at 693, phosphorylated at 690, phosphorylated at 673, phosphorylated at 670, phosphorylated at 740, phosphorylated at 687, phosphorylated at 667}
  Cos2:Fu:Ci {form 3} = complex of Fu {phosphorylated}, Ci, Cos2 {phosphorylated at 572}
  Smo:Cos2:Fu {form 2} = complex of Cos2 {phosphorylated at 572}, Fu {phosphorylated}, Smo {phosphorylated at 670, phosphorylated at 740, phosphorylated at 687, phosphorylated at 667, phosphorylated at 746, phosphorylated at 743, phosphorylated at 693, phosphorylated at 690, phosphorylated at 673}
Evidence (PubMed): 16596340, 18379584
Followed by: step 6

Reaction 6: Binding
Reaction: Ci + Su(fu) → Su(fu):Ci
Location: cytosol
Where:
  Su(fu):Ci = complex of Ci, Su(fu)
Evidence (PubMed): 16596340, 15803137

Reaction 7: Transcription
Template: coding region of Hh target gene (IMR_0003029)
Product: transcript of Hh target gene (IGS_0000037) (RNA)
Location: nucleus
Evidence (PubMed): 15205520, 15803137

Reaction 8: Transcription
Template: coding region of dpp gene (IMR_0003029)
Product: transcript of dpp gene (IGS_0000037) (RNA)
Location: nucleus
Evidence (PubMed): 15205520, 15803137

Participating genes (sub-pathways included) (11): CkIalpha, Pka-C1, Su(fu), ci, cos, dco, fu, hh, ptc, sgg, smo
Homo sapiens genes: IGS_0000037, IMR_0003029